Temporal dynamics from phosphoproteomics using endoscopic biopsy specimens provides new therapeutic targets in stage IV gastric cancer
Temporal dynamics from phosphoproteomics using endoscopic biopsy specimens provides new therapeutic targets in stage IV gastric cancer. Hidekazu Hirano, et al. Sci Rep. 2022;12:4419. PMC8956597, F5

Individual comparison of phosphorylation status between pre- and post-treatment HER2-positive gastric cancer. Proteins in the ErbB signaling pathway are selected from the KEGG database. Proteins with quantified phosphosites are shown as white boxes with solid lines. Proteins without quantified phosphosites are shown as grey boxes with dotted lines. Differentially expressed phosphosites (log2 |FC| > 1) are depicted by a purple line. Phosphosites with no quantitative value are filled with grey.

Candidate Homo sapiens genes, from OCR of the figure and alias matching: CAMK2D, CAMK2G, BAD, AKT1, EGFR, RPS6KB1, MTOR, AKT3, RPS6KB2, GAB1, CDKN1A, CCND1, SHC1, GRB2, SOS1, ARAF, BRAF, MAP2K2, MAPK1, MYC, NCK1, PAK1, PAK6, NCK2, JUN, PAK2, PAK4, CRKL, ABL1, ABL2, SRC, PTK2
